Ligand: peptide YY
Type: peptide

Targets:
1. Y1 receptor [NPY1R] (agonist; human)
2. Y1 receptor [Npy1r] (agonist, full agonist; pIC50 7.6-8.5; rat; PMID 1316999, 10694200)
3. Y2 receptor [NPY2R] (agonist; human)
4. Y2 receptor [NPY2R] (agonist, full agonist; pKi 9.5-9.8; human; PMID 8632753, 7592910)
5. Y4 receptor [Npy4r] (agonist, full agonist; pKi 6.4; rat; PMID 9210181)
6. Y4 receptor [NPY4R] (agonist, full agonist; pKi 8.8; human; PMID 7493937)